EC 3.1.3.106: 2-lysophosphatidate phosphatase

Reaction catalysed:
- a 1-acyl-sn-glycero-3-phosphate + H2O = a 1-acyl-sn-glycerol + phosphate
Other names: 1-acyl-sn-glycerol 3-phosphatase
Comments:
- The enzyme has been studied from the plants Arachis hypogaea (peanut) and Arabidopsis thaliana (thale cress) and from the yeast Saccharomyces cerevisiae.
- The enzyme from yeast, but not from the plants, requires Mg(2+).
Class: Hydrolases (EC 3.-.-.-) > Acting on ester bonds (EC 3.1.-.-) > Phosphoric monoester hydrolases (EC 3.1.3.-)
Rhea reactions: a 1-acyl-sn-glycero-3-phosphate + H2O = a 1-acyl-sn-glycerol + phosphate (RHEA:33155)
Pathways recorded on its proteins:
- Lipid metabolism; phospholipid metabolism (5)

Swiss-Prot proteins (13 in 10 organisms):
- Arabidopsis thaliana (Mouse-ear cress): NPC3 (Q9SRQ6)
- Bos taurus (Bovine): ACP6 (A6H757)
- Cavia porcellus (Guinea pig): PLPP1 (O88956)
- Homo sapiens (Human): PLPP1 (O14494), ACP6 (Q9NPH0)
- Mus musculus (Mouse): Plpp1 (Q61469), Acp6 (Q8BP40)
- Pongo abelii (Sumatran orangutan) (Pongo pygmaeus abelii): ACP6 (Q5R8C0)
- Rattus norvegicus (Rat): Plpp1 (O08564)
- Saccharomyces cerevisiae (strain ATCC 204508 / S288c) (Baker's yeast): DPP1 (Q05521), LPP1 (Q04396)
- Schizosaccharomyces pombe (strain 972 / ATCC 24843) (Fission yeast): SPBC4.06 (Q9USS6)
- Sus scrofa (Pig): PLPP1 (P60588)
